Mutations causing susceptibility to intestinal inflammation
Creating diseases to understand what prevents them: genetic analysis of inflammation in the gastrointestinal tract. Katharina Brandl, et al. Curr Opin Immunol. ;24(6):678-685. PMC3729218, F4

Schematic illustration of mutations causing susceptibility to intestinal inflammation. By screening mice with ENU-induced mutations with a low dose of DSS, we have identified a number of components necessary for protecting against intestinal inflammation. These include TLR signaling, epithelial growth factor receptor (EGFR) signaling, aquaporin 3 (Aqp3), the ER stress pathway that responds to unfolded proteins, and Yipf6, which is involved in formation and secretion of vesicles from Paneth and goblet cells. Allele names are in red; affected genes are in black.

Possible Homo sapiens genes, matched automatically to the figure's text: MUC2, AQP3, ATF6, XBP1, YIPF6, EGFR, EREG, TLR9, AREG
Possible Mus musculus genes, matched automatically to the figure's text: Muc2, Aqp3, Atf6, Xbp1, Yipf6, Egfr, Ereg, Tlr9, Areg
